Dibotermin alfa (USAN/INN)
KEGG drug D03779

Properties:
* Type: Peptide
* Sequence: QAKHKQRKRL KSSCKRHPLY VDFSDVGWND WIVAPPGYHA FYCHGECPFP LADHLNSTNH AIVQTLVNSV NSKIPKACCV PTELSAISML YLDENEKVVL KNYQDMVVEG CGCR

Efficacy:
* Osteoinductive

Targets:
* BMPR2

Pathways of the targets:
* Cytokine-cytokine receptor interaction (hsa04060)

Classification:
* Anatomical Therapeutic Chemical (ATC) classification > M MUSCULO-SKELETAL SYSTEM > M05 DRUGS FOR TREATMENT OF BONE DISEASES > M05B DRUGS AFFECTING BONE STRUCTURE AND MINERALIZATION > M05BC Bone morphogenetic proteins > M05BC01 Dibotermin alfa
* Target-based classification of drugs > Protein kinases > Receptor serine/threonine kinases (RSTK) > TGFBR2 family > BMPR2

Comment:
* Recombinant human bone morphogenetic protein-2 (BMP2)
* Osteoinductive agent for use in orthopaedic surgery, dental/craniofacial surgery, or spine surgery, as an adjunct to standard care or as a replacement for autogenous bone graft
* ATC code: M05BC01

Cross-references:
* CAS: 246539-15-1
* PubChem: 17397868
